Compound: Histone-L-lysine
KEGG compound C02415

Properties:
Formula: C7H13N3O2R2

Reactions:
Acetyl-CoA + Histone-L-lysine <=> CoA + Histone N6-acetyl-L-lysine (R03552, EC 2.3.1.48)
S-Adenosyl-L-methionine + Histone-L-lysine <=> S-Adenosyl-L-homocysteine + Histone N6-methyl-L-lysine (R03938)
NAD+ + Histone N6-acetyl-L-lysine + H2O <=> Nicotinamide + Histone-L-lysine + O-Acetyl-ADP-ribose + H+ (R10633, EC 2.3.1.286)

Comment:
Generic compound in reaction hierarchy

Cross-references:
PubChem: 5447
ChEBI: 5738
